N1-methyl-N3-aminocarboxypropyl-pseudouridine-modified rRNA biosynthesis

Organism: Homo sapiens
Source: HumanCyc (gene list; steps from MetaCyc)

Reaction steps:
1. a uridine in 18S rRNA => a 18S rRNA pseudouridine (EC 5.4.99; RXN-22910)
2. S-adenosyl-L-methionine + a 18S rRNA pseudouridine => S-adenosyl-L-homocysteine + an 18S rRNA N1-methylpseudouridine + H+ (EC 2.1.1.260; RXN-13327)
3. S-adenosyl-L-methionine + an 18S rRNA N1-methylpseudouridine => S-methyl-5'-thioadenosine + an N1-methyl-N3-aminocarboxypropyl-pseudouridine in 18S rRNA + H+ (EC 2.5.1; RXN-22911)

Genes (7): DKC1, EMG1, GAR1, NHP2, NOP10, SNORA13, TSR3

Identifier: PWY-8341
Synonyms: m1acp3ψ-modified rRNA biosynthesis
Pathway class: Nucleic Acid Processing
Expected taxonomic range: Eukaryota; Archaea
